Curated chemical-gene interactions, Comparative Toxicogenomics Database
Organism: Xenopus laevis

Effects on cell and tissue processes:
- the compound inhibits the reaction [Ivermectin results in increased pigmentation], in Tissues (PMID 26443706)

Compound: Methiothepin (MeSH D008719)
